Ortholog: two-component system, OmpR family, sensor histidine kinase SenX3
KEGG ortholog K07768
Symbol: senX3
EC: 2.7.13.3

[Pathways]
- Two-component system (map02020)

[Functional classification]
- KEGG Orthology (KO) > Brite Hierarchies > Protein families: metabolism > Protein kinases
- KEGG Orthology (KO) > Brite Hierarchies > Protein families: signaling and cellular processes > Two-component system
- Enzymes > 2. Transferases > 2.7  Transferring phosphorus-containing groups > 2.7.13  Protein-histidine kinases > 2.7.13.3  histidine kinase
- Protein kinases > Histidine kinases > OmpR family
- Two-component system > OmpR family > SenX3-RegX3 (phosphate starvation response)

[Genes in model organisms]
- Mycobacterium tuberculosis H37Rv: senX3

[Cross-references]
- COG: COG0642
- GO: 0000155

[References]
- Parish T et al. The senX3-regX3 two-component regulatory system of Mycobacterium tuberculosis is required for virulence. Microbiology 149:1423-35 (2003) PMID:12777483 [M.tuberculosis]
- Glover RT et al. The two-component regulatory system senX3-regX3 regulates phosphate-dependent gene expression in Mycobacterium smegmatis. J Bacteriol 189:5495-503 (2007) doi:10.1128/JB.00190-07
